isoflavone,[reduced NADPH---hemoprotein reductase]:oxygen oxidoreductase (2'-hydroxylating)
KEGG reaction R07371

## Equation
Isoflavone + [Reduced NADPH---hemoprotein reductase] + Oxygen <=> 2'-Hydroxyisoflavone + [Oxidized NADPH---hemoprotein reductase] + H2O

## Compounds
  H2O (C00001, H2O)
  Oxygen (C00007, O2)
  Isoflavone (C00799, C15H10O2)
  2'-Hydroxyisoflavone (C02921, C15H10O3)
  [Reduced NADPH---hemoprotein reductase] (C03024)
  [Oxidized NADPH---hemoprotein reductase] (C03161)

## Substrate-product pairs
  Isoflavone / 2'-Hydroxyisoflavone (RC00046)

## Enzymes
  isoflavone 2'-hydroxylase (EC 1.14.14.90)

## Orthologs
  isoflavone/4'-methoxyisoflavone 2'-hydroxylase (CYP81E, K13260)

## Cross-references
  RHEA: 18852
